MNXR113153: (3S)-2,3-epoxy-2,3-dihydrosqualene hydro-lyase (lupan-3beta,20-diol forming)

Reaction: lupan-3beta,20-diol = (S)-2,3-epoxysqualene + H2O
Mass and charge balanced.
EC numbers: 4.2.1.128 (lupan-3beta,20-diol synthase)

The same reaction in each source database:
- KEGG R09743 ((3S)-2,3-epoxy-2,3-dihydrosqualene hydro-lyase (lupan-3beta,20-diol forming)): Lupan-3beta,20-diol <=> (S)-2,3-Epoxysqualene + H2O
- MetaCyc RXN-12338: lupan-3beta,20-diol <= (3S)-2,3-epoxy-2,3-dihydrosqualene + H2O
- Rhea 31351: lupan-3beta,20-diol = (S)-2,3-epoxysqualene + H2O
- ModelSEED rxn16591 ((3S)-2,3-epoxy-2,3-dihydrosqualene hydro-lyase (lupan-3beta,20-diol forming); LUP1 (gene name); R09743; lupan-3beta,20-diol synthase): Lupan-3beta,20-diol = H2O + Squalene 2,3-oxide
